# BirA regulon

Organism: Escherichia coli K-12 MG1655
Source: RegulonDB 14.5
Regulator type: transcription factor
Targets: 5 genes (0 activated, 5 repressed, 0 both)
Sequences: binding site in capitals, flanks in lower case

BirA is a bifunctional protein that exhibits biotin ligase activity and also acts as the DNA binding transcriptional repressor of the biotin operon . The effector of BirA transcriptional repression activity, biotinyl-5'-adenylate (bio-5'-AMP), is also a substrate in the BirA-mediated biotinylation of the biotin carboxyl carrier protein monomer (apoBCCP), and this relationship results in repression of the biotin operon when the abundance of apoBCCP (and therefore the cellular demand for biotin) is reduced . The enzymatic functions include the synthesis of the enzyme-bound biotinyl-5'-adenylate (bio-5'-AMP), and the transfer of the biotin from the adenylate to a lysine residue of the biotin carboxyl carrier protein (BCCP) of the acetyl-CoA-carboxylase. The transfer reaction results in the active form of acetyl-CoA-carboxylase. Alternatively, as a regulator, the enzyme-bound to bio-5'-AMP represses transcription of the biotin biosynthetic operon by binding to the biotin operator sequence . BirA is observed to be predominantly monomeric in solution , with some minor multimeric species observed .

Regulated transcription units and genes:
- bioBFCD (promoter bioBp, sigma70): bioB, biotin synthase; bioF, 8-amino-7-oxononanoate synthase; bioC, malonyl-acyl carrier protein methyltransferase; bioD, dethiobiotin synthetase
    repressor when bound to biotinyl-5'-adenylate, site tgtcataatcGACTTGTAAACCAAATTGAAAAGATTTAGGTTTACAAGTCtacaccgaat at -20.5 from the transcription start; strong evidence (site mutation). PMID 1659455, 2667763, 366433
- bioA (promoter bioAp, sigma70): bioA, adenosylmethionine-8-amino-7-oxononanoate aminotransferase
    repressor when bound to biotinyl-5'-adenylate, site attcggtgtaGACTTGTAAACCTAAATCTTTTCAATTTGGTTTACAAGTCgattatgaca at 11.5 from the transcription start; strong evidence (site mutation). PMID 1659455, 2667763, 366433

Encoded by: birA
Also called: BirA; BioR; DhbB; biotin-[acetylCoA carboxylase] holoenzyme synthetase and biotin operon repressor
Active forms: BirA-biotinyl-5'-adenylate DNA-binding transcriptional repressor / biotin-[acetyl-CoA-carboxylase] ligase
Effectors that activate it: biotinyl-5'-adenylate
Effectors bound in the interactions listed: biotinyl-5'-adenylate
